Insulin, IGF-I and IGF-II signaling through the IGF-IR
The Proliferating Role of Insulin and Insulin-Like Growth Factors in Cancer. Emily Jane Gallagher, et al. Trends Endocrinol Metab. ;21(10):610-618. PMC2949481, F2

Insulin, IGF-I and IGF-II signaling through the IGF-IR. IGF-I, IGF-II and, to a lesser extent insulin, bind IGF-IR at the α subunit, leading to autophosphorylation of β subunit residues, which then act as docking sites for the insulin receptor substrates (IRS)1–4 and other signaling proteins, such as Shc, phospholipase C γ1 (PLCγ1) and Gab1. IRS-1 recruits the p85 regulatory subunit of phosphatidylinositol 3-kinase (PI3K) which through the catalytic effects of its p110 subunit, phosphorylates to activate protein kinase B (Akt), S6 kinase (S6K) and the mitogen activated protein kinase/ extracellular signal regulated kinase (MAP/ERK) pathway. Akt is recruited to the cell membrane and is phosphorylated by phosphoinositide-dependent protein kinase (PDK)-1. Activated Akt has many substrates, including the forkhead transcription factors (FKHR), Mouse double minute 2 (Mdm2), Bcl2-antagonist of cell death (BAD), NFκB and p53. These factors are chiefly involved in the regulation of apoptosis. Akt also regulates protein synthesis by phosphorylating tuberous sclerosis protein (TSC2), releasing its inhibition of Rheb to activate the mammalian target of rapamycin (mTOR). mTOR targets S6 kinase (S6K) and eukaryotic initiation factor 4E binding protein-1 (4E-BP-1). The phosphorylation of IRS-1 and Shc can also lead to recruitment of growth factor receptor bound protein 2 (Grb2), Son of Sevenless (SOS) and Ras, with subsequent activation of Raf-1, MEK1/2 (MAP/ERK kinase 1/2) and ERK 1/2 by phosphorylation. Activation of this pathway leads to cell proliferation. The tumor suppressor gene PTEN inhibits mTOR, PI3K and Shc. AMPK also inhibits mTOR, by activating the TSC1/2 complex in addition to directly inhibiting mTOR.

Text mining of the figure suggests these Homo sapiens genes: IRS1, GRB2, PDK1, PTEN, BAD, TSC1, TSC2, MDM2, RHEB, MTOR
